methylene bis(thiocyanate)
Homo sapiens, Comparative Toxicogenomics Database, MeSH C028912

Methylene bis(thiocyanate) affects the activity of protein:
- TP53 (PMID 35435491)

Effects on cell and tissue processes:
- methylene bis(thiocyanate) affects ATP biosynthetic process, in HCT116 Cells (PMID 35435491)
- methylene bis(thiocyanate) metabolite affects ATP biosynthetic process, in HCT116 Cells (PMID 35435491)
- methylene bis(thiocyanate) results in increased cellular response to DNA damage stimulus, in HCT116 Cells (PMID 19591892)
- methylene bis(thiocyanate) results in increased cellular response to DNA damage stimulus, in Hep G2 Cells (PMID 19591892)
